PLPP2 (Homo sapiens): relations recorded in Comparative Toxicogenomics Database
Pathway Commons computed the links between genes from records about chemicals. Many just mean that two genes share a chemical or a treatment in the cited papers.

PLPP2 has its expression controlled by NOG [PMID 27188386].
PLPP2 is affected by 17beta-estradiol [PMID 16474171]; 5-aza-2'-deoxycytidine [PMID 17908484]; FR900359 [PMID 37730182]; Lactic Acid [PMID 30851411]; Resveratrol [PMID 19167446, 23557933]; all-trans-retinoic acid [PMID 20530235, 23724009]; arsenite(3-) [PMID 23974009]; benzo[a]pyrene [PMID 27901495]; benzo[a]pyrene diol epoxide I [PMID 20382639]; benzo[e]pyrene [PMID 30157460]; bisphenol A [PMID 15901920, 16474171, 27685785, 29275510, 30816183, 32145629 and 3 more]; calcitriol [PMID 26485663]; carbamazepine [PMID 25979313]; cobalt dichloride [PMID 19376846]; cocaine [PMID 12629581]; coumestrol [PMID 19167446]; dorsomorphin [PMID 27188386]; entinostat [PMID 26272509, 27188386]; genistein [PMID 16474171]; iron dichloride [PMID 35984750]; lithium chloride [PMID 23527032]; methapyrilene [PMID 30157460]; methylmercury chloride [PMID 28001369]; paclitaxel [PMID 19682730]; polychlorobiphenyl [PMID 16474171].
PLPP2 is affected by testosterone [PMID 33359661]; trichostatin A [PMID 24935251, 26272509, 27188386]; triclosan [PMID 30510588]; valproic acid [PMID 23179753, 24935251, 25979313, 26272509, 27188386, 29154799].